cops6 (ZFIN:ZDB-GENE-050417-289)
Organism: Danio rerio
Type: Gene Ontology causal activity model

Annotated activities:
- cops6 acts causally upstream of or within dorsal/ventral pattern formation [mutant phenotype: PMID 21425078]
- cops6 acts causally upstream of or within brain development [mutant phenotype: PMID 21425078]
- cops6 acts causally upstream of or within convergent extension [mutant phenotype: PMID 21425078]
- cops6 acts causally upstream of or within cranial skeletal system development [mutant phenotype: PMID 28450118]
- cops6 acts causally upstream of or within central nervous system morphogenesis [mutant phenotype: PMID 20040115]